ITGA7: pathway-derived functional interactions
Reactome functional interaction network. Organism: Homo sapiens.

ITGA7 acts on [catalysis, same complex] FYN.
ITGA7 is acted on by [catalysis, same complex, shared input] PTK2, PTK2B.
ITGA7 is functionally linked, without direction, to [same complex, shared input] ACTB, ACTBL2, ACTG1, ACTN1, ACTN2, ACTN4, CAV1, COL10A1, COL11A1, COL11A2, COL12A1, COL13A1, COL14A1, COL15A1, COL16A1, COL17A1, COL1A1, COL1A2, COL20A1, COL27A1, COL2A1, COL3A1, COL4A1, COL4A2, COL4A3, COL4A4, COL4A5, COL4A6, COL5A1, COL5A2, COL5A3, COL6A1, COL6A2, COL6A3, COL8A1, COL8A2, COL9A1, COL9A2, COL9A3, FLNA, FLNB, FN1, LAMA1, LAMA2, LAMA3, LAMA4, LAMA5, LAMB1, LAMB2, LAMB3, LAMB4, LAMC1, LAMC2, LAMC3, NTN4, TNC, VCL.
ITGA7 is functionally linked, without direction, to [same complex] ITGB1, ITGB2, ITGB4, ITGB5, ITGB6, ITGB7, ITGB8, ITGBL1.
ITGA7 is functionally linked, without direction, to [shared input] LIMS1, PARVA, PARVB.